# CDK9 (cyclin dependent kinase 9)

Organism: Homo sapiens
Source: iPTMnet

Substrates (phosphorylation sites) (12):
- SMAD1 (SMAD family member 1): S187 (SIGNOR); S195 (SIGNOR); S206 (SIGNOR); S214 (SIGNOR); PMID 19914161, 19914168
- SMAD3 (SMAD family member 3): S208 (SIGNOR); S213 (SIGNOR); T179 (SIGNOR); PMID 19914161, 19914168
- SUPT5H (SPT5 homolog, DSIF elongation factor subunit): T768 (SIGNOR); T775 (SIGNOR); T784 (SIGNOR); T791 (SIGNOR); T799 (SIGNOR); T806 (SIGNOR); T814 (SIGNOR); T775 (UniProt); T784 (UniProt); PMID 16427012, 10757782
- KAT5 (lysine acetyltransferase 5): S90 (UniProt); PMID 12468530
- CDK9 (cyclin dependent kinase 9): T186 (RLIMS-P); S347 (UniProt); S353 (UniProt); S357 (UniProt); T350 (UniProt); T354 (UniProt); T362 (UniProt); T363 (UniProt); PMID 19741158, 10958691, 18566585
- NCOA2 (nuclear receptor coactivator 2): S469 (SIGNOR); S487 (SIGNOR); S493 (SIGNOR); S499 (SIGNOR); PMID 29170386
- POLR2A (RNA polymerase II subunit A): S1616 (neXtProt); T1618 (neXtProt); S1616 (SIGNOR); S1623 (SIGNOR); S1644 (SIGNOR); S1651 (SIGNOR); S1665 (SIGNOR); S1672 (SIGNOR); S1693 (SIGNOR); S1714 (SIGNOR); S1721 (SIGNOR); S1735 (SIGNOR); S1763 (SIGNOR); S1784 (SIGNOR); S1861 (SIGNOR); S1868 (SIGNOR); S1875 (SIGNOR); S1878 (SIGNOR); S1882 (SIGNOR); S1889 (SIGNOR); S1896 (SIGNOR); S1910 (SIGNOR); S1917 (SIGNOR); S1924 (SIGNOR); S1931 (SIGNOR); S1941 (SIGNOR); S1948 (SIGNOR); PMID 19575011, 20106982, 22053051, 24385927
- RCHY1 (ring finger and CHY zinc finger domain containing 1): S211 (SIGNOR); T217 (SIGNOR); PMID 23603988
- NELFE (negative elongation factor complex member E): S181 (UniProt); S185 (UniProt); S187 (UniProt); S191 (UniProt); PMID 14701750
- TP53 (tumor protein p53): S315 (HPRD); S33 (HPRD); S392 (HPRD); S392 (RLIMS-P); S315 (SIGNOR); S33 (SIGNOR); S392 (SIGNOR); PMID 10884347, 12064478, 17287340, 19413330, 19664995, 16552184, 10348343, 10747897, 16741955, 24173284, 23603988
- UBE2A (ubiquitin conjugating enzyme E2 A): S120 (UniProt); PMID 22592529
- AR (androgen receptor): S83 (UniProt); PMID 20980437
